Reaction: S-methyl-5'-thioadenosine (MNXM1101977) + H(+) (MNXM1) + N-(3-Oxooctanoyl)homoserine lactone (MNXM36750) + a soluble [acyl-carrier protein] (MNXM740695) = S-adenosyl-L-methionine (MNXM1363767) + O-(S-3-oxooctanoylpantetheine-4'-phosphoryl)-L-serine residue (MNXM728610)
Mass and charge balanced.
Compounds:
- S-methyl-5'-thioadenosine (MNXM1101977; chebi:17509), C11H15N5O3S, charge 0, SMILES CSC[C@H]1O[C@@H](N2C=NC3=C2N=CN=C3N)[C@H](O)[C@@H]1O
- H(+) (MNXM1; mnx:PROTON), H, charge 1, SMILES [H+]
- N-(3-Oxooctanoyl)homoserine lactone (MNXM36750; keggC:C11841), C12H19NO4, charge 0, SMILES CCCCCC(=O)CC(=O)N[C@H]1CCOC1=O
- a soluble [acyl-carrier protein] (MNXM740695; metacycM:ACP), C14H25N3O8PS*2, charge -1, SMILES [*]N[C@@H](COP(=O)([O-])OCC(C)(C)[C@@H](O)C(=O)NCCC(=O)NCCS)C([*])=O
- S-adenosyl-L-methionine (MNXM1363767; chebi:59789), C15H23N6O5S, charge 1, SMILES C[S+](CC[C@H]([NH3+])C(=O)[O-])C[C@H]1O[C@@H](N2C=NC3=C2N=CN=C3N)[C@H](O)[C@@H]1O
- O-(S-3-oxooctanoylpantetheine-4'-phosphoryl)-L-serine residue (MNXM728610; chebi:78460), C22H37N3O10PS*2, charge -1, SMILES [*]N[C@@H](COP(=O)([O-])OCC(C)(C)[C@@H](O)C(=O)NCCC(=O)NCCSC(=O)CC(=O)CCCCC)C([*])=O

The same reaction in each source database:
- MetaCyc: S-adenosyl-L-methionine + a 3-oxooctanoyl-[acp] = a soluble [acyl-carrier protein] + S-methyl-5'-thioadenosine + AAI-1 + H+

Names: acyl-homoserine-lactone synthase
EC numbers: 2.3.1.184 (acyl-homoserine-lactone synthase)
Source identifiers: MetaCyc RXN-10020
MetaNetX MNXR116275
